Functional roles, each with the reactions it catalyses.

Adenylosuccinate synthetase (EC 6.3.4.4)
  GTP + L-Aspartate + IMP <=> Phosphate + GDP + 2 H+ + Adenylosuccinate (rxn00838)
LSU ribosomal protein L9p
  (nothing) <=> Protein biosynthesis (rxn13782)
Chromosome partition protein smc
  (nothing) <=> DNA replication (rxn13783)
Replicative DNA helicase (EC 3.6.1.-) [SA14-24]
  (nothing) <=> DNA replication (rxn13783)
Two-component response regulator SA14-24
  (nothing) <=> RNA transcription (rxn13784)
Two-component sensor kinase SA14-24
  (nothing) <=> RNA transcription (rxn13784)

Name of this SEED subsystem: Hypothetical DUF454
Class: Experimental Subsystems